- Lodderomyces elongisporus (strain ATCC 11503 / CBS 2605 / JCM 1781 / NBRC 1676 / NRRL YB-4239) (Yeast) (Saccharomyces elongisporus): LELG_04389 (A5E450; by sequence model)
- Macrococcoides caseolyticum (strain JCSC5402) (Macrococcus caseolyticus): lipA (B9EAJ9; by sequence model)
- Magnetococcus marinus (strain ATCC BAA-1437 / JCM 17883 / MC-1): lipA (A0L509; by sequence model)
- Mannheimia succiniciproducens (strain KCTC 0769BP / MBEL55E): lipA (Q65RH7; by sequence model)
- Maricaulis maris (strain MCS10) (Caulobacter maris): lipA (Q0APQ9; by sequence model)
- Marinobacter nauticus (strain ATCC 700491 / DSM 11845 / VT8) (Marinobacter aquaeolei): lipA (A1U380; by sequence model)
- Medicago truncatula (Barrel medic) (Medicago tribuloides): LIP1 (B7FM45; by sequence model)
- Mesorhizobium japonicum (strain LMG 29417 / CECT 9101 / MAFF 303099) (Mesorhizobium loti (strain MAFF 303099)): lipA (Q98MY2; by sequence model)
- Methanocella arvoryzae (strain DSM 22066 / NBRC 105507 / MRE50): lipA (Q0W150; by sequence model)
- Methylobacillus flagellatus (strain ATCC 51484 / DSM 6875 / VKM B-1610 / KT): lipA (Q1GYC1; by sequence model)
- Methylobacterium nodulans (strain LMG 21967 / CNCM I-2342 / ORS 2060): lipA (B8IDD6; by sequence model)
- Methylobacterium radiotolerans (strain ATCC 27329 / DSM 1819 / JCM 2831 / NBRC 15690 / NCIMB 10815 / 0-1): lipA (B1LWN4; by sequence model)
- Methylocella silvestris (strain DSM 15510 / CIP 108128 / LMG 27833 / NCIMB 13906 / BL2): lipA (B8EJU1; by sequence model)
- Methylococcus capsulatus (strain ATCC 33009 / NCIMB 11132 / Bath): lipA (Q60CJ6; by sequence model)
- Methylorubrum extorquens (strain CM4 / NCIMB 13688) (Methylobacterium extorquens): lipA (B7KRC9; by sequence model)
- Methylorubrum extorquens (strain PA1) (Methylobacterium extorquens): lipA (A9W6I4; by sequence model)
- Methylorubrum populi (strain ATCC BAA-705 / NCIMB 13946 / BJ001) (Methylobacterium populi): lipA (B1ZEL4; by sequence model)
- Meyerozyma guilliermondii (strain ATCC 6260 / CBS 566 / DSM 6381 / JCM 1539 / NBRC 10279 / NRRL Y-324) (Yeast) (Candida guilliermondii): PGUG_02382 (A5DGI1; by sequence model)
- Micrococcus luteus (strain ATCC 4698 / DSM 20030 / JCM 1464 / CCM 169 / CCUG 5858 / IAM 1056 / NBRC 3333 / NCIMB 9278 / NCTC 2665 / VKM Ac-2230) (Micrococcus lysodeikticus): lipA (C5CCN0; by sequence model)
- Moorella thermoacetica (strain ATCC 39073 / JCM 9320): lipA (Q2RHM6; by sequence model)
- Mus musculus (Mouse): Lias (Q99M04; by sequence model)
- Mycobacterium avium (strain 104): lipA (A0QEY6; by sequence model)
- Mycobacterium bovis (strain ATCC BAA-935 / AF2122/97): lipA (P65284; by sequence model)
- Mycobacterium bovis (strain BCG / Pasteur 1173P2): lipA (A1KKR0; by sequence model)
- Mycobacterium bovis (strain BCG / Tokyo 172 / ATCC 35737 / TMC 1019): lipA (C1AQD3; by sequence model)
- Mycobacterium leprae (strain Br4923): lipA (B8ZQJ9; by sequence model)
- Mycobacterium leprae (strain TN): lipA (O32962; by sequence model)
- Mycobacterium marinum (strain ATCC BAA-535 / M): lipA (B2HHL4; by sequence model)
- Mycobacterium sp. (strain JLS): lipA (A3Q1S8; by sequence model)
- Mycobacterium sp. (strain KMS): lipA (A1UIB4; by sequence model)
- Mycobacterium sp. (strain MCS): lipA (Q1B6R1; by sequence model)
- Mycobacterium tuberculosis (strain ATCC 25177 / H37Ra): lipA (A5U4P6; by sequence model)
- Mycobacterium tuberculosis (strain CDC 1551 / Oshkosh): lipA (P9WK90; by sequence model)
- Mycobacterium ulcerans (strain Agy99): lipA (A0PNH7; by sequence model)
- Mycolicibacterium gilvum (strain PYR-GCK) (Mycobacterium gilvum (strain PYR-GCK)): lipA (A4TBK7; by sequence model)
- Mycolicibacterium paratuberculosis (strain ATCC BAA-968 / K-10) (Mycobacterium paratuberculosis): lipA (P61197; by sequence model)
- Mycolicibacterium smegmatis (strain ATCC 700084 / mc(2)155) (Mycobacterium smegmatis): lipA (A0R075; by sequence model)
- Myxococcus xanthus (strain DK1622): lipA (Q1D4N0; by sequence model)
- Natronomonas pharaonis (strain ATCC 35678 / DSM 2160 / CIP 103997 / JCM 8858 / NBRC 14720 / NCIMB 2260 / Gabara) (Halobacterium pharaonis): lipA (Q3IU11; by sequence model)
- Neisseria gonorrhoeae (strain ATCC 700825 / FA 1090): lipA (Q5F8I0; by sequence model)
- Neisseria gonorrhoeae (strain NCCP11945): lipA (B4RLK9; by sequence model)
- Neisseria meningitidis serogroup A / serotype 4A (strain DSM 15465 / Z2491): lipA (Q9JUC8; by sequence model)
- Neisseria meningitidis serogroup B (strain ATCC BAA-335 / MC58): lipA (Q9JZA5; by sequence model)
- Neisseria meningitidis serogroup C (strain 053442): lipA (A9LZ95; by sequence model)
- Nematostella vectensis (Starlet sea anemone): v1g225637 (A7TDI2; by sequence model)
- Neurospora crassa (strain ATCC 24698 / 74-OR23-1A / CBS 708.71 / DSM 1257 / FGSC 987): NCU00565 (Q7SF84; by sequence model)
- Nitratidesulfovibrio vulgaris (strain ATCC 29579 / DSM 644 / CCUG 34227 / NCIMB 8303 / VKM B-1760 / Hildenborough) (Desulfovibrio vulgaris): lipA (Q72DM4; by sequence model)
- Nitratidesulfovibrio vulgaris (strain DP4) (Desulfovibrio vulgaris): lipA (A1VF79; by sequence model)
- Nitrobacter hamburgensis (strain DSM 10229 / NCIMB 13809 / X14): lipA (Q1QMA2; by sequence model)
- Nitrobacter winogradskyi (strain ATCC 25391 / DSM 10237 / CIP 104748 / NCIMB 11846 / Nb-255): lipA (Q3SSP1; by sequence model)
- Nitrosococcus oceani (strain ATCC 19707 / BCRC 17464 / JCM 30415 / NCIMB 11848 / C-107): lipA (Q3J7W4; by sequence model)
- Nitrosomonas europaea (strain ATCC 19718 / CIP 103999 / KCTC 2705 / NBRC 14298): lipA (Q82UJ5; by sequence model)
- Nitrosomonas eutropha (strain DSM 101675 / C91 / Nm57): lipA (Q0AI05; by sequence model)
- Nitrosospira multiformis (strain ATCC 25196 / NCIMB 11849 / C 71): lipA (Q2Y7I9; by sequence model)
- Nocardia farcinica (strain IFM 10152): lipA (Q5YZ59; by sequence model)
- Nocardioides sp. (strain ATCC BAA-499 / JS614): lipA (A1SJ19; by sequence model)
- Nostoc sp. (strain PCC 7120 / SAG 25.82 / UTEX 2576): lipA1 (Q8YWC1; by sequence model); lipA2 (Q8YXD1; by sequence model)
- Novosphingobium aromaticivorans (strain ATCC 700278 / DSM 12444 / CCUG 56034 / CIP 105152 / NBRC 16084 / F199): lipA (Q2G712; by sequence model)
- Oceanobacillus iheyensis (strain DSM 14371 / CIP 107618 / JCM 11309 / KCTC 3954 / HTE831): lipA (Q8ERL8; by sequence model)
- Oleidesulfovibrio alaskensis (strain ATCC BAA-1058 / DSM 17464 / G20) (Desulfovibrio alaskensis): lipA (Q30XT6; by sequence model)
- Orientia tsutsugamushi (strain Boryong) (Rickettsia tsutsugamushi): lipA (A5CCM4; by sequence model)
- Orientia tsutsugamushi (strain Ikeda) (Rickettsia tsutsugamushi): lipA (B3CQP5; by sequence model)
- Oryza sativa subsp. indica (Rice): LIP1 (A2XU53; by sequence model); LIP1P-1 (B8AA76; by sequence model); LIP1P-2 (B8B016; by sequence model)
- Oryza sativa subsp. japonica (Rice): LIP1P-1 (Q5ZAQ2; by sequence model); LIP1P-2 (Q6L534; by sequence model); LIP1 (Q7XRF1; by sequence model)
- Ostreococcus lucimarinus (strain CCE9901): LIP1P (A4RW69; by sequence model); LIP1 (A4RZ86; by sequence model)
- Parabacteroides distasonis (strain ATCC 8503 / DSM 20701 / CIP 104284 / JCM 5825 / NCTC 11152): lipA (A6LE09; by sequence model)
- Paracidovorax citrulli (strain AAC00-1) (Acidovorax citrulli): lipA (A1TJ31; by sequence model)
- Paracoccidioides brasiliensis (strain Pb03): PABG_05724 (C0SDG9; by sequence model)
- Paracoccidioides brasiliensis (strain Pb18): PADG_06059 (C1GFM3; by sequence model)
- Paracoccidioides lutzii (strain ATCC MYA-826 / Pb01) (Paracoccidioides brasiliensis): PAAG_05935 (C1H594; by sequence model)
- Paracoccus denitrificans (strain Pd 1222): lipA (A1B1T3; by sequence model)
- Parastagonospora nodorum (strain SN15 / ATCC MYA-4574 / FGSC 10173) (Glume blotch fungus) (Phaeosphaeria nodorum): SNOG_00270 (Q0V6U4; by sequence model)
- Parasynechococcus marenigrum (strain WH8102): lipA1 (Q7U4D9; by sequence model); lipA2 (Q7U7Q2; by sequence model)
- Parvibaculum lavamentivorans (strain DS-1 / DSM 13023 / NCIMB 13966): lipA (A7HXW0; by sequence model)
- Pasteurella multocida (strain Pm70): lipA (P57978; by sequence model)
- Paulinella chromatophora (Freshwater filose amoeba): PCC_0559 (B1X4X1; by sequence model)
- Pectobacterium atrosepticum (strain SCRI 1043 / ATCC BAA-672) (Erwinia carotovora subsp. atroseptica): lipA (Q6D7M8; by sequence model)
- Pectobacterium carotovorum subsp. carotovorum (strain PC1): lipA (C6DBV6; by sequence model)
- Pelagibacter ubique (strain HTCC1062): lipA (Q4FM35; by sequence model)
- Pelobacter propionicus (strain DSM 2379 / NBRC 103807 / OttBd1): lipA (A1AMT5; by sequence model)
- Pelodictyon phaeoclathratiforme (strain DSM 5477 / BU-1): lipA (B4SHB4; by sequence model)
- Penicillium rubens (strain ATCC 28089 / DSM 1075 / NRRL 1951 / Wisconsin 54-1255) (Penicillium chrysogenum): Pc20g03200 (B6HFQ1; by sequence model)
- Phaeodactylum tricornutum (strain CCAP 1055/1): PHATRDRAFT_18029 (B7FRU7; by sequence model); PHATRDRAFT_28652 (B7G3Y9; by sequence model)
- Phenylobacterium zucineum (strain HLK1): lipA (B4RBV1; by sequence model)
- Phocaeicola vulgatus (strain ATCC 8482 / DSM 1447 / JCM 5826 / CCUG 4940 / NBRC 14291 / NCTC 11154) (Bacteroides vulgatus): lipA (A6L1U8; by sequence model)
- Photobacterium profundum (strain SS9): lipA (Q6LN87; by sequence model)
- Photorhabdus laumondii subsp. laumondii (strain DSM 15139 / CIP 105565 / TT01) (Photorhabdus luminescens subsp. laumondii): lipA (Q7N767; by sequence model)
- Phytophthora infestans (strain T30-4) (Potato late blight agent): PITG_14852 (D0NP70; by sequence model)
- Picea sitchensis (Sitka spruce) (Pinus sitchensis): LIP1 (A9NNH7; by sequence model)
- Picrophilus torridus (strain ATCC 700027 / DSM 9790 / JCM 10055 / NBRC 100828 / KAW 2/3): lipA (Q6L1L7; by sequence model)
- Pisum sativum (Garden pea) (Lathyrus oleraceus): LIP1-1 (Q3LSN4; by sequence model); LIP1-2 (Q3LSN5; by sequence model)
- Plasmodium falciparum (isolate 3D7): lipA (Q8IDQ0; by sequence model)
- Plasmodium knowlesi (strain H): lipA (B3L8F2; by sequence model)
- Plasmodium vivax (strain Salvador I): lipA (A5K883; by sequence model)
- Plasmodium yoelii yoelii: lipA (Q7RBD6; by sequence model)
- Podospora anserina (strain S / ATCC MYA-4624 / DSM 980 / FGSC 10383) (Pleurage anserina): Pa_1_14620 (B2AT43; by sequence model)
- Polaromonas naphthalenivorans (strain CJ2): lipA (A1VIT9; by sequence model)
- Populus trichocarpa (Western balsam poplar) (Populus balsamifera subsp. trichocarpa): LIP1 (B9H5L9; by sequence model); LIP1P-1 (B9I666; by sequence model); LIP1P-2 (B9N2B0; by sequence model)
- Porphyromonas gingivalis (strain ATCC 33277 / DSM 20709 / CIP 103683 / JCM 12257 / NCTC 11834 / 2561): lipA (B2RKU2; by sequence model)
- Porphyromonas gingivalis (strain ATCC BAA-308 / W83): lipA (Q7MWT4; by sequence model)
- Prochlorococcus marinus (strain MIT 9215): lipA (A8G714; by sequence model)
- Prochlorococcus marinus (strain MIT 9313): lipA1 (Q7V507; by sequence model); lipA2 (Q7V6S0; by sequence model)
- Prochlorococcus marinus (strain SARG / CCMP1375 / SS120): lipA1 (Q7V9Z9; by sequence model); lipA2 (Q7VBJ3; by sequence model)
- Prochlorococcus marinus subsp. pastoris (strain CCMP1986 / NIES-2087 / MED4): lipA1 (Q7UZY1; by sequence model); lipA2 (Q7V0Z8; by sequence model)
- Proteus mirabilis (strain HI4320): lipA (B4EV01; by sequence model)
- Protochlamydia amoebophila (strain UWE25): lipA (Q6MEX3; by sequence model)
- Pseudoalteromonas atlantica (strain T6c / ATCC BAA-1087): lipA (Q15VL3; by sequence model)
- Pseudoalteromonas translucida (strain TAC 125): lipA (Q3IJ81; by sequence model)
- Pseudomonas aeruginosa (strain ATCC 15692 / DSM 22644 / CIP 104116 / JCM 14847 / LMG 12228 / 1C / PRS 101 / PAO1): lipA (Q9HX25; by sequence model)
- Pseudomonas aeruginosa (strain LESB58): lipA (B7V9C1; by sequence model)
- Pseudomonas aeruginosa (strain UCBPP-PA14): lipA (Q02SG3; by sequence model)
- Pseudomonas entomophila (strain DSM 28517 / CCUG 61470 / CECT 7985 / L48): lipA (Q1I4G1; by sequence model)
- Pseudomonas fluorescens (strain Pf0-1): lipA (Q3K6A4; by sequence model)
- Pseudomonas fluorescens (strain SBW25): lipA (C3K2L8; by sequence model)
- Pseudomonas paraeruginosa (strain DSM 24068 / PA7) (Pseudomonas aeruginosa (strain PA7)): lipA (A6V0B4; by sequence model)
- Pseudomonas putida (strain ATCC 47054 / DSM 6125 / CFBP 8728 / NCIMB 11950 / KT2440): lipA (Q88DM5; by sequence model)
- Pseudomonas putida (strain ATCC 700007 / DSM 6899 / JCM 31910 / BCRC 17059 / LMG 24140 / F1): lipA (A5W9I5; by sequence model)
- Pseudomonas putida (strain W619): lipA (B1J144; by sequence model)
- Pseudomonas savastanoi pv. phaseolicola (strain 1448A / Race 6) (Pseudomonas syringae pv. phaseolicola (strain 1448A / Race 6)): lipA (Q48DM6; by sequence model)
- Pseudomonas syringae pv. syringae (strain B728a): lipA (Q4ZN84; by sequence model)
- Pseudomonas syringae pv. tomato (strain ATCC BAA-871 / DC3000): lipA (Q87VW7; by sequence model)
- Psychrobacter arcticus (strain DSM 17307 / VKM B-2377 / 273-4): lipA (Q4FTQ5; by sequence model)
- Psychrobacter cryohalolentis (strain ATCC BAA-1226 / DSM 17306 / VKM B-2378 / K5): lipA (Q1QCS6; by sequence model)
- Psychrobacter sp. (strain PRwf-1): lipA (A5WDV8; by sequence model)
- Psychromonas ingrahamii (strain DSM 17664 / CCUG 51855 / 37): lipA (A1SZ17; by sequence model)
- Pyrenophora tritici-repentis (strain Pt-1C-BFP) (Wheat tan spot fungus) (Drechslera tritici-repentis): PTRG_06961 (B2WBE8; by sequence model)
- Pyrobaculum aerophilum (strain ATCC 51768 / DSM 7523 / JCM 9630 / CIP 104966 / NBRC 100827 / IM2): lipA (Q8ZUR9; by sequence model)
- Pyrobaculum arsenaticum (strain DSM 13514 / JCM 11321 / PZ6): lipA (A4WK38; by sequence model)
- Pyrobaculum calidifontis (strain DSM 21063 / JCM 11548 / VA1): lipA (A3MW09; by sequence model)
- Ralstonia nicotianae (strain ATCC BAA-1114 / GMI1000) (Ralstonia solanacearum): lipA (Q8Y2L3; by sequence model)
- Ralstonia pickettii (strain 12J): lipA (B2UE01; by sequence model)
- Rattus norvegicus (Rat): Lias (Q5XIH4; by sequence model)
- Rhizobium etli (strain ATCC 51251 / DSM 11541 / JCM 21823 / NBRC 15573 / CFN 42): lipA (Q2K8V9; by sequence model)
- Rhizobium etli (strain CIAT 652): lipA (B3PYS0; by sequence model)
- Rhizobium johnstonii (strain DSM 114642 / LMG 32736 / 3841) (Rhizobium leguminosarum bv. viciae): lipA (Q1MH26; by sequence model)
- Rhizobium leguminosarum bv. trifolii (strain WSM2304): lipA (B5ZNB1; by sequence model)
- Rhizobium meliloti (strain 1021) (Ensifer meliloti) (Sinorhizobium meliloti): lipA (Q92Q94; by sequence model)
- Rhizobium rhizogenes (strain K84 / ATCC BAA-868) (Agrobacterium radiobacter): lipA (B9JEZ6; by sequence model)
- Rhizorhabdus wittichii (strain DSM 6014 / CCUG 31198 / JCM 15750 / NBRC 105917 / EY 4224 / RW1) (Sphingomonas wittichii): lipA (A5V2U6; by sequence model)
- Rhodopirellula baltica (strain DSM 10527 / NCIMB 13988 / SH1): lipA (Q7UH37; by sequence model)
- Rhodopseudomonas palustris (strain ATCC BAA-98 / CGA009): lipA (P61198; by sequence model)
- Rhodopseudomonas palustris (strain BisA53): lipA (Q07MZ5; by sequence model)
- Rhodopseudomonas palustris (strain BisB18): lipA (Q214R4; by sequence model)
- Rhodopseudomonas palustris (strain BisB5): lipA (Q137C6; by sequence model)
- Rhodopseudomonas palustris (strain HaA2): lipA (Q2IW20; by sequence model)
- Rhodopseudomonas palustris (strain TIE-1): lipA (B3QIL2; by sequence model)
- Rhodospirillum centenum (strain ATCC 51521 / SW): lipA (B6IQ36; by sequence model)
- Rhodospirillum rubrum (strain ATCC 11170 / ATH 1.1.1 / DSM 467 / LMG 4362 / NCIMB 8255 / S1): lipA (Q2RT68; by sequence model)
- Ricinus communis (Castor bean): LIP1 (B9RW49); LIP1P (B9RX57; by sequence model)
- Rickettsia africae (strain ESF-5): lipA (C3PLL8; by sequence model)
- Rickettsia akari (strain Hartford): lipA (A8GPR5; by sequence model)
- Rickettsia bellii (strain OSU 85-389): lipA (A8GUH3; by sequence model)
- Rickettsia bellii (strain RML369-C): lipA (Q1RGX4; by sequence model)
- Rickettsia canadensis (strain McKiel): lipA (A8EZU2; by sequence model)
- Rickettsia conorii (strain ATCC VR-613 / Malish 7): lipA (Q92GH8; by sequence model)
- Rickettsia felis (strain ATCC VR-1525 / URRWXCal2) (Rickettsia azadi): lipA (Q4UK97; by sequence model)
- Rickettsia massiliae (strain Mtu5): lipA (A8F2M4; by sequence model)
- Rickettsia peacockii (strain Rustic): lipA (C4K1I0; by sequence model)
- Rickettsia prowazekii (strain Madrid E): lipA (O05959; by sequence model)
- Rickettsia rickettsii (strain Iowa): lipA (B0BV26; by sequence model)
- Rickettsia rickettsii (strain Sheila Smith): lipA (A8GTI8; by sequence model)
- Rickettsia typhi (strain ATCC VR-144 / Wilmington): lipA (Q68W08; by sequence model)
- Roseiflexus sp. (strain RS-1): lipA (A5US48; by sequence model)
- Rubrobacter xylanophilus (strain DSM 9941 / JCM 11954 / NBRC 16129 / PRD-1): lipA (Q1AT13; by sequence model)
- Ruegeria sp. (strain TM1040) (Silicibacter sp.): lipA (Q1GGW2; by sequence model)
- Ruthia magnifica subsp. Calyptogena magnifica: lipA (A1AWI8; by sequence model)
- Saccharomyces cerevisiae (strain ATCC 204508 / S288c) (Baker's yeast): LIP5 (P32875; by sequence model)
- Saccharomyces cerevisiae (strain AWRI1631) (Baker's yeast): LIP5 (B5VS81; by sequence model)
- Saccharomyces cerevisiae (strain JAY291) (Baker's yeast): LIP5 (C7GWI3; by sequence model)
- Saccharomyces cerevisiae (strain Lalvin EC1118 / Prise de mousse) (Baker's yeast): LIP5 (C8ZGV5; by sequence model)
- Saccharomyces cerevisiae (strain RM11-1a) (Baker's yeast): LIP5 (B3LJM6; by sequence model)
- Saccharomyces cerevisiae (strain YJM789) (Baker's yeast): LIP5 (A6ZP42; by sequence model)
- Saccharopolyspora erythraea (strain ATCC 11635 / DSM 40517 / JCM 4748 / NBRC 13426 / NCIMB 8594 / NRRL 2338): lipA (A4FA70; by sequence model)
- Salmonella agona (strain SL483): lipA (B5EZ72; by sequence model)
- Salmonella arizonae (strain ATCC BAA-731 / CDC346-86 / RSK2980): lipA (A9MKE4; by sequence model)
- Salmonella choleraesuis (strain SC-B67): lipA (Q57RU3; by sequence model)
- Salmonella dublin (strain CT_02021853): lipA (B5FMM8; by sequence model)
- Salmonella enteritidis PT4 (strain P125109): lipA (B5QVN4; by sequence model)
- Salmonella gallinarum (strain 287/91 / NCTC 13346): lipA (B5R7Y1; by sequence model)
- Salmonella heidelberg (strain SL476): lipA (B4TAI5; by sequence model)
- Salmonella newport (strain SL254): lipA (B4SYJ0; by sequence model)
- Salmonella paratyphi A (strain AKU_12601): lipA (B5BCG1; by sequence model)
- Salmonella paratyphi A (strain ATCC 9150 / SARB42): lipA (Q5PM97; by sequence model)
- Salmonella paratyphi B (strain ATCC BAA-1250 / SPB7): lipA (A9MV74; by sequence model)
- Salmonella paratyphi C (strain RKS4594): lipA (C0PW62; by sequence model)
- Salmonella schwarzengrund (strain CVM19633): lipA (B4TPA3; by sequence model)
- Salmonella typhi: lipA (Q8Z8I3; by sequence model)
- Salmonella typhimurium (strain LT2 / SGSC1412 / ATCC 700720): lipA (Q8ZR04; by sequence model)
- Scheffersomyces stipitis (strain ATCC 58785 / CBS 6054 / NBRC 10063 / NRRL Y-11545) (Yeast) (Pichia stipitis): PICST_86231 (A3GGJ5; by sequence model)
- Schistosoma mansoni (Blood fluke): Smp_010100 (C4PZQ3; by sequence model)
- Schizosaccharomyces japonicus (strain yFS275 / FY16936) (Fission yeast): SJAG_03553 (B6K4J2; by sequence model)
- Schizosaccharomyces pombe (strain 972 / ATCC 24843) (Fission yeast): lip5 (O13642; by sequence model)
- Sclerotinia sclerotiorum (strain ATCC 18683 / 1980 / Ss-1) (White mold) (Whetzelinia sclerotiorum): SS1G_09179 (A7EV21; by sequence model)
- Serratia proteamaculans (strain 568): lipA (A8GB09; by sequence model)
- Shewanella amazonensis (strain ATCC BAA-1098 / SB2B): lipA (A1S8U1; by sequence model)
- Shewanella baltica (strain OS155 / ATCC BAA-1091): lipA (A3D7P9; by sequence model)
- Shewanella baltica (strain OS185): lipA (A6WRL2; by sequence model)
- Shewanella baltica (strain OS195): lipA (A9L014; by sequence model)
- Shewanella baltica (strain OS223): lipA (B8E4W4; by sequence model)
- Shewanella denitrificans (strain OS217 / ATCC BAA-1090 / DSM 15013): lipA (Q12QX1; by sequence model)
- Shewanella frigidimarina (strain NCIMB 400): lipA (Q087L5; by sequence model)
- Shewanella halifaxensis (strain HAW-EB4): lipA (B0TR57; by sequence model)
- Shewanella loihica (strain ATCC BAA-1088 / PV-4): lipA (A3QH60; by sequence model)
- Shewanella oneidensis (strain ATCC 700550 / JCM 31522 / CIP 106686 / LMG 19005 / NCIMB 14063 / MR-1): lipA (Q8EHQ6; by sequence model)
- Shewanella pealeana (strain ATCC 700345 / ANG-SQ1): lipA (A8H7D5; by sequence model)
- Shewanella piezotolerans (strain WP3 / JCM 13877): lipA (B8CSH7; by sequence model)
- Shewanella putrefaciens (strain CN-32 / ATCC BAA-453): lipA (A4Y9G2; by sequence model)
- Shewanella sediminis (strain HAW-EB3): lipA (A8FZ23; by sequence model)
- Shewanella sp. (strain ANA-3): lipA (A0KTV4; by sequence model)
- Shewanella sp. (strain MR-4): lipA (Q0HLK3; by sequence model)
- Shewanella sp. (strain MR-7): lipA (Q0HXV7; by sequence model)
- Shewanella sp. (strain W3-18-1): lipA (A1RGT2; by sequence model)
- Shewanella woodyi (strain ATCC 51908 / MS32): lipA (B1KDX3; by sequence model)
- Shigella boydii serotype 18 (strain CDC 3083-94 / BS512): lipA (B2TTI9; by sequence model)
- Shigella boydii serotype 4 (strain Sb227): lipA (Q324R5; by sequence model)
- Shigella dysenteriae serotype 1 (strain Sd197): lipA (Q32IV2; by sequence model)
- Shigella flexneri: lipA (P60719; by sequence model)
- Shigella flexneri serotype 5b (strain 8401): lipA (Q0T6N8; by sequence model)
- Shigella sonnei (strain Ss046): lipA (Q3Z4G4; by sequence model)
- Shouchella clausii (strain KSM-K16) (Alkalihalobacillus clausii): lipA (Q5WDS6; by sequence model)
- Sinorhizobium medicae (strain WSM419) (Ensifer medicae): lipA (A6U8F5; by sequence model)
- Sodalis glossinidius (strain morsitans): lipA (Q2NUV8; by sequence model)
- Sorangium cellulosum (strain So ce56) (Polyangium cellulosum (strain So ce56)): lipA (A9FD62; by sequence model)
- Sordaria macrospora (strain ATCC MYA-333 / DSM 997 / K(L3346) / K-hell): SMAC_01256 (D1Z4I6; by sequence model)
- Sorghum bicolor (Sorghum) (Sorghum vulgare): LIP1P (C5XKZ1; by sequence model); LIP1 (C5Y9R0; by sequence model)
- Sphingopyxis alaskensis (strain DSM 13593 / LMG 18877 / RB2256) (Sphingomonas alaskensis): lipA (Q1GTM7; by sequence model)
- Staphylococcus aureus (strain COL): lipA (Q5HHG0; by sequence model)
- Staphylococcus aureus (strain JH1): lipA (A6U030; by sequence model)
- Staphylococcus aureus (strain JH9): lipA (A5IRA1; by sequence model)
- Staphylococcus aureus (strain MRSA252): lipA (Q6GIG3; by sequence model)
- Staphylococcus aureus (strain MSSA476): lipA (Q6GB01; by sequence model)
- Staphylococcus aureus (strain MW2): lipA (P65287; by sequence model)
- Staphylococcus aureus (strain Mu3 / ATCC 700698): lipA (A7X0C7; by sequence model)
- Staphylococcus aureus (strain Mu50 / ATCC 700699): lipA (P65285; by sequence model)
- Staphylococcus aureus (strain N315): lipA (P65286; by sequence model)
- Staphylococcus aureus (strain NCTC 8325 / PS 47): lipA (Q2FZX4; by sequence model)
- Staphylococcus aureus (strain Newman): lipA (A6QFD6; by sequence model)
- Staphylococcus aureus (strain USA300 / TCH1516): lipA (A8Z1I3; by sequence model)
- Staphylococcus aureus (strain USA300): lipA (Q2FIE9; by sequence model)
- Staphylococcus aureus (strain bovine RF122 / ET3-1): lipA (Q2YWR5; by sequence model)
- Staphylococcus carnosus (strain TM300): lipA (B9DIX8; by sequence model)
- Staphylococcus epidermidis (strain ATCC 12228 / FDA PCI 1200): lipA (Q8CPW4; by sequence model)
- Staphylococcus epidermidis (strain ATCC 35984 / DSM 28319 / BCRC 17069 / CCUG 31568 / BM 3577 / RP62A): lipA (Q5HQN7; by sequence model)
- Staphylococcus haemolyticus (strain JCSC1435): lipA (Q4L4T8; by sequence model)
- Staphylococcus saprophyticus subsp. saprophyticus (strain ATCC 15305 / DSM 20229 / NCIMB 8711 / NCTC 7292 / S-41): lipA (Q49W64; by sequence model)
- Stenotrophomonas maltophilia (strain K279a): lipA (B2FUS8; by sequence model)
- Stenotrophomonas maltophilia (strain R551-3): lipA (B4SJ16; by sequence model)
- Streptomyces avermitilis (strain ATCC 31267 / DSM 46492 / JCM 5070 / NBRC 14893 / NCIMB 12804 / NRRL 8165 / MA-4680): lipA (Q82AP7; by sequence model)
- Streptomyces coelicolor (strain ATCC BAA-471 / A3(2) / M145): lipA (Q9S2P2; by sequence model)
- Streptomyces griseus subsp. griseus (strain JCM 4626 / CBS 651.72 / NBRC 13350 / KCC S-0626 / ISP 5235): lipA (B1VZM3; by sequence model)
- Stutzerimonas stutzeri (strain A1501) (Pseudomonas stutzeri): lipA (A4VQZ6; by sequence model)
- Sulfolobus acidocaldarius (strain ATCC 33909 / DSM 639 / JCM 8929 / NBRC 15157 / NCIMB 11770): lipA (Q4JBV4; by sequence model)
- Symbiobacterium thermophilum (strain DSM 24528 / JCM 14929 / IAM 14863 / T): lipA (Q67MF5; by sequence model)
- Synechococcus sp. (strain RCC307): lipA (A5GW06; by sequence model)
- Synechocystis sp. (strain ATCC 27184 / PCC 6803 / Kazusa): lipA1 (P72980; by sequence model); lipA2 (P73572; by sequence model)
- Syntrophotalea carbinolica (strain DSM 2380 / NBRC 103641 / GraBd1) (Pelobacter carbinolicus): lipA (Q57390; by sequence model)
- Talaromyces marneffei (strain ATCC 18224 / CBS 334.59 / QM 7333) (Penicillium marneffei): PMAA_003450 (B6QSZ4; by sequence model)
- Talaromyces stipitatus (strain ATCC 10500 / CBS 375.48 / QM 6759 / NRRL 1006) (Penicillium stipitatum): TSTA_101110 (B8MLU5; by sequence model)
- Thermobifida fusca (strain YX): lipA (Q47R88; by sequence model)
- Thermosynechococcus vestitus (strain NIES-2133 / IAM M-273 / BP-1): lipA1 (Q8DL83; by sequence model); lipA2 (Q8DLC2; by sequence model)
- Thermus thermophilus (strain ATCC 27634 / DSM 579 / HB8): lipA (Q5SLQ4; by sequence model)
- Thermus thermophilus (strain ATCC BAA-163 / DSM 7039 / HB27): lipA (Q72GV1; by sequence model)
- Thioalkalivibrio sulfidiphilus (strain HL-EbGR7): lipA (B8GMV6; by sequence model)
- Thiobacillus denitrificans (strain ATCC 25259 / T1): lipA (Q3SM23; by sequence model)
- Tolumonas auensis (strain DSM 9187 / NBRC 110442 / TA 4): lipA (C4LCC5; by sequence model)
- Toxoplasma gondii: lipA (Q86G50; by sequence model)
- Treponema denticola (strain ATCC 35405 / DSM 14222 / CIP 103919 / JCM 8153 / KCTC 15104): lipA (P61199; by sequence model)
- Trichlorobacter lovleyi (strain ATCC BAA-1151 / DSM 17278 / SZ) (Geobacter lovleyi): lipA (B3E6X0; by sequence model)
- Trichoplax adhaerens (Trichoplax reptans): TRIADDRAFT_38449 (B3SBB5; by sequence model)
- Tropheryma whipplei (strain TW08/27) (Whipple's bacillus): lipA (Q83NN8; by sequence model)
- Tropheryma whipplei (strain Twist) (Whipple's bacillus): lipA (Q83MU9; by sequence model)
- Trypanosoma brucei brucei (strain 927/4 GUTat10.1): Tb10.61.1530 (Q388A7; by sequence model)
- Trypanosoma brucei gambiense (strain MHOM/CI/86/DAL972): TbgDal_X18270 (D0A0G6; by sequence model)
- Trypanosoma cruzi (strain CL Brener): Tc00.1047053511291.30 (Q4DC43; by sequence model); Tc00.1047053506211.10 (Q4DYL7; by sequence model)
- Uncinocarpus reesii (strain UAMH 1704) (Gymnoascus siglerae): UREG_00501 (C4JE77; by sequence model)
- Variovorax paradoxus (strain S110): lipA (C5CP21; by sequence model)
- Verminephrobacter eiseniae (strain EF01-2): lipA (A1WF48; by sequence model)
- Vesicomyosocius okutanii subsp. Calyptogena okutanii (strain HA): lipA (A5CWR6; by sequence model)
- Vibrio atlanticus (strain LGP32) (Vibrio splendidus (strain Mel32)): lipA (B7VKE6; by sequence model)
- Vibrio campbellii (strain ATCC BAA-1116): lipA (A7MY96; by sequence model)
- Vibrio cholerae serotype O1 (strain ATCC 39315 / El Tor Inaba N16961): lipA (Q9KTF9; by sequence model)
- Vibrio cholerae serotype O1 (strain ATCC 39541 / Classical Ogawa 395 / O395): lipA (A5F2Y0; by sequence model)
- Vibrio cholerae serotype O1 (strain M66-2): lipA (C3LTJ1; by sequence model)
- Vibrio parahaemolyticus serotype O3:K6 (strain RIMD 2210633): lipA (Q87RR1; by sequence model)
- Vibrio vulnificus (strain CMCP6): lipA (Q8DFD1; by sequence model)
- Vibrio vulnificus (strain YJ016): lipA (Q7MN17; by sequence model)
- Vitis vinifera (Grape): LIP1 (A5CB81; by sequence model)
- Wigglesworthia glossinidia brevipalpis: lipA (Q8D325; by sequence model)
- Wolbachia pipientis subsp. Culex pipiens (strain wPip): lipA (B3CP16; by sequence model)
- Wolbachia pipientis wMel: lipA (P61200; by sequence model)
- Wolbachia sp. subsp. Brugia malayi (strain TRS): lipA (Q5GSY2; by sequence model)
- Wolbachia sp. subsp. Drosophila simulans (strain wRi): lipA (C0R2Q4; by sequence model)
- Xanthobacter versatilis: lipA (A7IM78; by sequence model)
- Xanthomonas campestris pv. campestris (strain 8004): lipA (Q4UYT2; by sequence model)
- Xanthomonas campestris pv. campestris (strain ATCC 33913 / DSM 3586 / NCPPB 528 / LMG 568 / P 25): lipA (Q8P590; by sequence model)
- Xanthomonas campestris pv. campestris (strain B100): lipA (B0RNP9; by sequence model)
- Xanthomonas citri pv. citri (strain 306): lipA (Q8PPL8; by sequence model)
- Xanthomonas euvesicatoria pv. vesicatoria (strain 85-10) (Xanthomonas campestris pv. vesicatoria): lipA (Q3BXQ3; by sequence model)
- Xanthomonas oryzae pv. oryzae (strain KACC10331 / KXO85): lipA (Q5GVR7; by sequence model)
- Xanthomonas oryzae pv. oryzae (strain MAFF 311018): lipA (Q2NYZ2; by sequence model)
- Xenopus laevis (African clawed frog): lias (Q6GQ48; by sequence model)
- Xylella fastidiosa (strain 9a5c): lipA (Q9PDW0; by sequence model)
- Xylella fastidiosa (strain M12): lipA (B0U641; by sequence model)
- Xylella fastidiosa (strain M23): lipA (B2I923; by sequence model)
- Xylella fastidiosa (strain Temecula1 / ATCC 700964): lipA (Q87DZ9; by sequence model)
- Yarrowia lipolytica (strain CLIB 122 / E 150) (Yeast) (Candida lipolytica): YALI0E10571g (Q6C6C6; by sequence model)
- Yersinia enterocolitica serotype O:8 / biotype 1B (strain NCTC 13174 / 8081): lipA (A1JPR9; by sequence model)
- Yersinia pestis: lipA (Q8ZDH0; by sequence model)
- Yersinia pestis (strain Pestoides F): lipA (A4TP09; by sequence model)
- Yersinia pestis bv. Antiqua (strain Angola): lipA (A9R703; by sequence model)
- Yersinia pestis bv. Antiqua (strain Antiqua): lipA (Q1C507; by sequence model)
- Yersinia pestis bv. Antiqua (strain Nepal516): lipA (Q1CKR6; by sequence model)
- Yersinia pseudotuberculosis serotype I (strain IP32953): lipA (Q66DF5; by sequence model)
- Yersinia pseudotuberculosis serotype IB (strain PB1/+): lipA (B2K874; by sequence model)
- Yersinia pseudotuberculosis serotype O:1b (strain IP 31758): lipA (A7FKY9; by sequence model)
- Yersinia pseudotuberculosis serotype O:3 (strain YPIII): lipA (B1JGB7; by sequence model)
- Zea mays (Maize): LIP1P-1 (B6TN12; by sequence model); LIP1 (B8A031; by sequence model); LIP1P-2 (C0PN26; by sequence model)
- Zygosaccharomyces rouxii (Yeast) (Saccharomyces rouxii): ZYRO0F10758g (C5DY71; by sequence model)
- Zymomonas mobilis subsp. mobilis (strain ATCC 31821 / ZM4 / CP4): lipA (Q9RNY7; by sequence model)

Literature: PMID:29051382, PMID:1655709, PMID:17936058, PMID:9218413, PMID:14700636, PMID:15740115, PMID:10966480, PMID:11106496, PMID:15157071

Enzyme classification: EC 2.8.1.8, lipoyl synthase
Gene Ontology function: GO:0016992 lipoate synthase activity
Cross-references: EcoCyc RXN0-949; MetaCyc RXN0-949; KEGG R07767
Rhea entry RHEA:16585. (part 2 of 2)
